Organism: Homo sapiens

Regulation collected from pathway and interaction resources:
1. Binding partners, no direction known: NXF1 [HPRD, SPIKE; PMID 12384575, 16713569]; PIK3CD [HPRD, SPIKE; PMID 16169070]; RAN [HINT, HuRI; PMID 12384575, 35271311]; TCL1B [HPRD, SPIKE; PMID 16169070]

Intercellular roles and location: intracellular

Target: TNPO2
Identifier: O14787
Protein name: Transportin-2